# PdxR3 regulon

Organism: Saccharopolyspora erythraea NRRL 2338
Source: RegPrecise 3
Regulator type: Transcription factor
Size: 1 genes in 1 operons
Method: comparative genomics reconstruction; positions are relative to the first gene's start codon

Regulated operons:
Operon COG2364
  Site: GAGTCCAATTA-(4)-ATATTGGACTT-(7)-AATACCAATAT at -55 (score 11.5)
  COG2364 (SACE_7002): putative integral membrane protein

Biological process: Pyridoxine biosynthesis
Regulator family: GntR/MocR
Regulator locus tag: SACE_7001
Regulog: PdxR3 - Frankineae/Propionibacterineae/Pseudonocardiaceae
